Pathway figure: PI3K/AKT pathway is a superordinate module of SOX2 and p53 expression control
Paper: SOX2 and p53 Expression Control Converges in PI3K/AKT Signaling with Versatile Implications for Stemness and Cancer. Thorsten Schaefer, et al. Int J Mol Sci. 2020 Jul;21(14):4902. PMC7402325, F2
Text mining of the figure suggests these Homo sapiens genes: SOX2, PTEN, PDK1, MDM2, BAX, NANOG

Caption: The PI3K/AKT pathway is a superordinate module of SOX2 and p53 expression control. The PI3K/AKT pathway (blue) resembles a superordinate regulatory module for the expression control of SOX2 (grey), a stemness inducing transcriptional master regulator (see chapter 3), and the tumor-suppressor p53, a central transcriptional modulator at the intersection of DNA-damage control (yellow), apoptosis induction (green), and cell-cycle progression (purple). Note an overt degree of molecular symmetry between these output functions, which shows in (1) AKT-enforced nuclear entry of key components (i.e., MDM2 and SOX2), (2) corresponding transcriptional adaptations that modulate the expression of respective downstream effectors, (3) a mutual dependence on PI3K/AKT-regulated protein synthesis to translationally impose these expression changes, and finally (4) near-symmetric feedback regulatory relays to balance and adjust these output functions. These interrelations are of particular significance for stem cells, whose genome integrity is a functional imperative. In cancer, though, the indicated circuitry is frequently distorted by constitutively activating mutations in PI3K/AKT signaling and/or functional disruptions within DNA response elements that rank amongst the most prevalent transforming aberrations.
